Reaction: penicillin amidohydrolase
KEGG reaction R02170

Equation:
Penicillin + H2O <=> Carboxylate + 6-Aminopenicillanate

Compounds:
* H2O (C00001, H2O)
* Carboxylate (C00060, CO2R)
* Penicillin (C00395, C9H11N2O4SR)
* 6-Aminopenicillanate (C02954, C8H12N2O3S)

Substrate-product pairs:
* Penicillin / 6-Aminopenicillanate (RC00166)
* Carboxylate / Penicillin (RC00328)

Pathways:
* Penicillin and cephalosporin biosynthesis (map00311)
* Biosynthesis of secondary metabolites (map01110)

Enzymes:
* penicillin amidase (EC 3.5.1.11)

Orthologs:
* penicillin G amidase (pac, K01434)
* penicillin V amidase (yxeI, K24041)

Comment:
* general reaction (see R04103)

Cross-references:
* RHEA: 18696
